Regulon: LacR regulon
Organism: Lactococcus lactis subsp. cremoris SK11
Source: RegPrecise 3
Regulator type: Transcription factor
Regulation mode: repressor
Size: 7 genes in 2 operons
Method: comparative genomics reconstruction; positions are relative to the first gene's start codon
Biological process: Lactose utilization; Galactose utilization
Effector: D-galactose-6-phosphate
Regulator family: DeoR
Regulator locus tag: LACR_D07
Regulog: LacR - Streptococcaceae

Regulated operons:
Operon lacA-lacB-lacC-lacD-lacF-lacE
  Site: AACAAATAA-(1)-AAAAAACAA at -214 (score 8.6)
  lacA (LACR_D06): Galactose-6-phosphate isomerase, LacA subunit (EC 5.3.1.26)
  lacB (LACR_D05): Galactose-6-phosphate isomerase, LacB subunit (EC 5.3.1.26)
  lacC (LACR_D04): Tagatose-6-phosphate kinase (EC 2.7.1.144)
  lacD (LACR_D03): Tagatose 1,6-diphosphate aldolase (EC 4.1.2.40)
  lacF (LACR_D02): Lactose-specific PTS, EIIA component (EC 2.7.1.69)
  lacE (LACR_D01): Lactose-specific PTS, EIIBC component (EC 2.7.1.69)
Operon lacR
  Site: TTGTTTGAA-(1)-TTGTTTGTT at -105 (score -1.4)
  lacR (LACR_D07): Lactose utilization transcriptional regulator LacR, DeoR family
